Relations of Homo sapiens ARHGAP17 in PhosphoSitePlus, through Pathway Commons

ARHGAP17 has its phosphorylation controlled by PRKACA [PMID 20058876, 24048523, 26507661, 36571786].